ITGB5+ITGAV
Organism: Homo sapiens

Receptors in cell-cell communication lists:
- ADGRB1 (Adhesion G protein-coupled receptor B1): listed by CellPhoneDB v5; Signaling by Integrin; ligand-receptor